RHEA:72779: ochratoxin B + FADH2 + chloride + O2 = ochratoxin A + FAD + 2 H2O

Participants:
- ochratoxin B [ochratoxin B(1−)]: CHEBI:192526; formula C20H18NO6, charge -1; SMILES C[C@@H]1Cc2ccc(C(=O)N[C@@H](Cc3ccccc3)C(=O)[O-])c(O)c2C(=O)O1
- FADH2 [FADH2(2−)]: CHEBI:58307; formula C27H33N9O15P2, charge -2; SMILES Cc1cc2c(cc1C)N(C[C@H](O)[C@H](O)[C@H](O)COP(=O)([O-])OP(=O)([O-])OC[C@H]1O[C@@H](n3cnc4c(N)ncnc43)[C@H](O)[C@@H]1O)c1[nH]c(=O)[nH]c(=O)c1N2
- chloride: CHEBI:17996; formula Cl, charge -1; SMILES [Cl-]
- O2 [dioxygen]: CHEBI:15379; formula O2, charge 0; SMILES O=O
- ochratoxin A [ochratoxin A(1−)]: CHEBI:166829; formula C20H17ClNO6, charge -1; SMILES C[C@@H]1Cc2c(Cl)cc(C(=O)N[C@@H](Cc3ccccc3)C(=O)[O-])c(O)c2C(=O)O1
- FAD [FAD(3−)]: CHEBI:57692; formula C27H30N9O15P2, charge -3; SMILES Cc1cc2nc3c(=O)[n-]c(=O)nc-3n(C[C@H](O)[C@H](O)[C@H](O)COP(=O)([O-])OP(=O)([O-])OC[C@H]3O[C@@H](n4cnc5c(N)ncnc54)[C@H](O)[C@@H]3O)c2cc1C
- 2 x H2O [water]: CHEBI:15377; formula H2O, charge 0; SMILES O
Reaction SMILES (left to right): C[C@@H]1CC2=CC=C(C(=O)N[C@@H](CC3=CC=CC=C3)C(=O)[O-])C(O)=C2C(=O)O1.CC1=CC2=C(C=C1C)N(C[C@H](O)[C@H](O)[C@H](O)COP(=O)([O-])OP(=O)([O-])OC[C@H]1O[C@@H](N3C=NC4=C3N=CN=C4N)[C@H](O)[C@@H]1O)C1=C(N2)C(=O)NC(=O)N1.[Cl-].O=O>>C[C@@H]1CC2=C(Cl)C=C(C(=O)N[C@@H](CC3=CC=CC=C3)C(=O)[O-])C(O)=C2C(=O)O1.CC1=CC2=C(C=C1C)N(C[C@H](O)[C@H](O)[C@H](O)COP(=O)([O-])OP(=O)([O-])OC[C@H]1O[C@@H](N3C=NC4=C3N=CN=C4N)[C@H](O)[C@@H]1O)C1=NC(=O)[N-]C(=O)C1=N2.[H]O[H].[H]O[H]
Status: preliminary, chemically balanced.
Cross-references: MetaCyc RXN-21095

Enzymes curated in Swiss-Prot (2 proteins, 2 organisms):
- Aspergillus carbonarius (strain ITEM 5010): otaD, Flavin-dependent halogenase otaD (A0A1R3RGJ2; physiological direction left-to-right; experimental; PMID:30054361)
- Aspergillus niger (strain ATCC MYA-4892 / CBS 513.88 / FGSC A1513): otaD, Flavin-dependent halogenase otaD (A2R6G7; physiological direction left-to-right; by similarity)

Literature: PMID:27422838, PMID:30054361
